L-idonate degradation in Escherichia coli (strain K12)

Class: Carbohydrate acid metabolism

Member: L-idonate 5-dehydrogenase (NAD(P)(+)), gene idnD (b4267), UniProt P39346, EC 1.1.1.264
  L-idonate + NADP(+) = 5-dehydro-D-gluconate + NADPH + H(+) [RHEA:21176] PMID:9658018
  L-idonate + NAD(+) = 5-dehydro-D-gluconate + NADH + H(+) [RHEA:21172] PMID:9658018
  Cofactors: Zn(2+)
Member: Thermosensitive gluconokinase, gene idnK (b4268), UniProt P39208, EC 2.7.1.12
  D-gluconate + ATP = 6-phospho-D-gluconate + ADP + H(+) [RHEA:19433]
Member: 5-keto-D-gluconate 5-reductase, gene idnO (b4266), UniProt P0A9P9, EC 1.1.1.69
  D-gluconate + NAD(+) = 5-dehydro-D-gluconate + NADH + H(+) [RHEA:23940] PMID:9658018
  D-gluconate + NADP(+) = 5-dehydro-D-gluconate + NADPH + H(+) [RHEA:23936] PMID:9658018
  Function: Catalyzes the reduction of 5-keto-D-gluconate to D-gluconate, using either NADH or NADPH. Is likely involved in an L-idonate degradation pathway that allows E.coli to utilize L-idonate as the sole carbon and energy source. Is also able to catalyze the reverse reaction in vitro, but the D-gluconate oxidation by the enzyme can only proceed with NAD.
  Evidence for the pathway: curator inference (PMID:9658018)
Member: Gnt-II system L-idonate transporter, gene idnT (b4265), UniProt P39344
  L-idonate(in) + H(+)(in) = L-idonate(out) + H(+)(out) [RHEA:29571] PMID:9658018
  D-gluconate(in) + H(+)(in) = D-gluconate(out) + H(+)(out) [RHEA:28831] PMID:4585187, PMID:9119199
  5-dehydro-D-gluconate(in) + H(+)(in) = 5-dehydro-D-gluconate(out) + H(+)(out) [RHEA:28819] PMID:17088549
  Location: Cell inner membrane; Multi-pass membrane protein
  Evidence for the pathway: curator inference (PMID:9658018)
